DHDDS (dehydrodolichyl diphosphate synthase)
Signalling relations curated in SPIKE. Organism: Homo sapiens.

Interacts with: NPC2 (IP) [PMID 16189514]; NIF3L1 (Y2H) [PMID 16189514]